Coenzyme A biosynthesis in Neisseria meningitidis serogroup B (strain ATCC BAA-335 / MC58)

Class: Cofactor biosynthesis

Sub-pathway: CoA from (R)-pantothenate
Step 1 of 5: Bifunctional enzyme BirA/CoaX, gene birA/coaX (NMB2075), UniProt Q9JXF1, EC 6.3.4.15, 2.7.1.33
  biotin + L-lysyl-[protein] + ATP = N(6)-biotinyl-L-lysyl-[protein] + AMP + diphosphate + H(+) [RHEA:11756]
  (R)-pantothenate + ATP = (R)-4'-phosphopantothenate + ADP + H(+) [RHEA:16373]
  Cofactors: NH4(+), K(+)
  Location: Cytoplasm
  Function: Activates biotin to form biotinyl-5'-adenylate and transfers the biotin moiety to biotin-accepting proteins.
  Function: Catalyzes the phosphorylation of pantothenate (Pan), the first step in CoA biosynthesis.
Step 4 of 5: Phosphopantetheine adenylyltransferase, gene coaD (NMB2019), UniProt P63817, EC 2.7.7.3
  (R)-4'-phosphopantetheine + ATP + H(+) = 3'-dephospho-CoA + diphosphate [RHEA:19801]
  Cofactors: Mg(2+)
  Location: Cytoplasm
  Function: Reversibly transfers an adenylyl group from ATP to 4'-phosphopantetheine, yielding dephospho-CoA (dPCoA) and pyrophosphate.
  Evidence for the pathway: by sequence model
Step 5 of 5: Dephospho-CoA kinase, gene coaE (NMB0331), UniProt Q4W580, EC 2.7.1.24
  3'-dephospho-CoA + ATP = ADP + CoA + H(+) [RHEA:18245]
  Location: Cytoplasm
  Function: Catalyzes the phosphorylation of the 3'-hydroxyl group of dephosphocoenzyme A to form coenzyme A.
  Evidence for the pathway: by sequence model
